Reaction: PMF [side 1] + yersiniose B [side 1] = PMF [side 2] + yersiniose B [side 2]
Mass and charge balanced. Transport between compartments.
Compounds:
- PMF (MNXM01; mnx:PMF), H, charge 1, SMILES [H+]
- yersiniose B (MNXM89258; metacycM:CPD-9398), C8H16O5, charge 0, SMILES C[C@H](O)[C@]1(O)C[C@@H](O)[C@H](O)O[C@@H]1C

The same reaction in each source database:
- ModelSEED: H+ [outside] + yersiniose B [outside] = H+ [inside] + yersiniose B [inside]

Names: TRANS-RXNAVI-26524.ce.brachyexp.CPD-9398_CPD-9398

Source identifiers: ModelSEED rxn29612
MetaNetX MNXR178898
